MNXR175040: xenobiotic-transporting ATPase

Reaction: H(+) [side 1] + ADP [side 1] + tubercidin [side 2] + phosphate [side 1] = ATP [side 1] + tubercidin [side 1] + H2O [side 1]
Mass and charge balanced. Transport between compartments.
EC numbers: 3.6.3.44 (Transferred entry: 7.6.2.2)

The same reaction in each source database:
- ModelSEED rxn18737 (xenobiotic-transporting ATPase; 3.6.3.44-RXN.ce.metaexp.CPD-13054_CPD-13054; ATP phosphohydrolase (steroid-exporting); ATP phosphohydrolase (xenobiotic-exporting); MDR protein; P-glycoprotein; PDR protein; multidrug-resistance protein; pleiotropic-drug-resistance protein; steroid-transporting ATPase): H2O [inside] + ATP [inside] + 7-deazaadenosine [inside] = ADP [inside] + Phosphate [inside] + H+ [inside] + 7-deazaadenosine [outside]
